Pathway: riboflavin biosynthesis
Organism: Salmonella dublin (strain CT_02021853)

Class: Cofactor biosynthesis

Sub-pathway: 2-hydroxy-3-oxobutyl phosphate from D-ribulose 5-phosphate
Step 1 of 1: 3,4-dihydroxy-2-butanone 4-phosphate synthase, gene ribB (SeD_A3548), UniProt B5FHS9, EC 4.1.99.12
  D-ribulose 5-phosphate = (2S)-2-hydroxy-3-oxobutyl phosphate + formate + H(+) [RHEA:18457]
  Cofactors: Mg(2+), Mn(2+)
  Function: Catalyzes the conversion of D-ribulose 5-phosphate to formate and 3,4-dihydroxy-2-butanone 4-phosphate.
  Evidence for the pathway: by sequence model

Sub-pathway: riboflavin from 2-hydroxy-3-oxobutyl phosphate and 5-amino-6-(D-ribitylamino)uracil
Step 1 of 2: 6,7-dimethyl-8-ribityllumazine synthase, gene ribH (SeD_A0458), UniProt B5FKS2, EC 2.5.1.78
  (2S)-2-hydroxy-3-oxobutyl phosphate + 5-amino-6-(D-ribitylamino)uracil = 6,7-dimethyl-8-(1-D-ribityl)lumazine + phosphate + 2 H2O + H(+) [RHEA:26152]
  Function: Catalyzes the formation of 6,7-dimethyl-8-ribityllumazine by condensation of 5-amino-6-(D-ribitylamino)uracil with 3,4-dihydroxy-2-butanone 4-phosphate. This is the penultimate step in the biosynthesis of riboflavin.
  Evidence for the pathway: by sequence model
